One subsystem of iSBO_1134, a genome-scale metabolic model of Shigella boydii Sb227: 2 reactions and 6 genes.

reaction | equation | compartment | EC | gene rule | PMID
Phosphoethanolamine lipid IVa transport via vector periplasm to extracellular | Periplasmic lipid A binding protein + 1' Phosphoethanolamin lipidIVa → 1' Phosphoethanolamin lipidIVa | periplasm | - | (yhbG and yjgP and yjgQ) or (yhbG and yjgP and yjgQ and yrbK) | -
Phosphoethanolamine lipid IVa transport via vector periplasm to extracellular | 1' Phosphoethanolamin lipidIVa [periplasm] → Periplasmic lipid A binding protein [periplasm] + 1' Phosphoethanolamin lipidIVa [extracellular space] | several | - | imp and rlpB | -

Genes: yhbG, yjgP, yjgQ, yrbK, imp, rlpB

Subsystem: Lipopolysaccharide Biosynthesis Recycling